The Lactobacillus 9 TMS Membrane Protein (L9MP) Family (TC 9.B.328)
============================================================

Transporter Classification Database family. Class 9: Incompletely Characterized Transport Systems; subclass 9.B: Putative transport proteins.

The Lactobacillus 9 TMS Membrane Protein (L9MP) Family

The L9MP family seems to consist of homologues only from vairous Lactobacillus species. All members have 9 TMSs. None has been functionally characterized.